Cold shock-like protein CspG (cspG, b0990, UniProt P0A978)

Organism: Escherichia coli K-12 MG1655
General function: transcription, DNA-templated

Gene Ontology:
Function: cytoplasm; DNA binding; regulation of transcription, DNA-templated; response to cold; transcription, DNA-templated